Pathway figure: Drug-repurposing against COVID-19 by targeting a key signaling pathway: An in silico study
Paper: Drug-repurposing against COVID-19 by targeting a key signaling pathway: An in silico study. Ki Kwang Oh, et al. Med Hypotheses. 2021 Oct;155:110656-110656. PMC8349734, F5
Text mining of the figure suggests these Homo sapiens genes: AKT1, HSP90AB1, BCL2

Caption: Anti-inflammatory mechanism of promising three ligands in lungs on COVID-19.
